chermesin D methyl ester (cpd39360) in ModelSEED biochemistry

formula C26H36O5, charge 0; SMILES COC(=O)C1=C(C)[C@@]2(C)C[C@]3(OC2=C(C)C1=O)[C@@H](C)CC[C@H]1C(C)(C)C(=O)CC[C@@]13C; InChIKey WZDKBDIIRCLIKU-MNKLQMRISA-N

ChEBI 167691

Formed in:
- S-Adenosyl-L-methionine + chermesin D <=> S-Adenosyl-homocysteine + chermesin D methyl ester (rxn56229)
Consumed in:
- 2 H+ + Donor-H2 + chermesin D methyl ester <=> Sulfur-Acceptors + asnovolin J (rxn56232)